Class: G protein-coupled receptor

Ligands:
1,10-Phenanthroline (agonist; human; PMID 20022913)
Procyanidin C2 (agonist; pEC50 4.4; human; PMID 23311874)
epigallocatechin-3-gallate (agonist; pEC50 4.9; human; PMID 30056706)

Target: TAS2R5
Family: Taste 2 receptors
Genes: human TAS2R5